MNXR172294: UDP-N-acetylglucosamine 4,6-dehydratase (inverting)

Reaction: UDP-2-acetamido-2,6-dideoxy-beta-L-arabino-hex-4-ulose (MNXM1099747) + H2O (WATER) = UDP-N-acetyl-alpha-D-glucosamine (MNXM1104529)
Not balanced or not checked.
Compounds:
- UDP-2-acetamido-2,6-dideoxy-beta-L-arabino-hex-4-ulose (MNXM1099747; sabiorkM:30239)
- H2O (WATER; mnx:WATER), H2O, charge 0, SMILES [H]O[H]
- UDP-N-acetyl-alpha-D-glucosamine (MNXM1104529; chebi:57705), C17H25N3O17P2, charge -2, SMILES CC(=O)N[C@H]1[C@@H](OP(=O)([O-])OP(=O)([O-])OC[C@H]2O[C@@H](N3C=CC(=O)NC3=O)[C@H](O)[C@@H]2O)O[C@H](CO)[C@@H](O)[C@@H]1O
EC numbers: 4.2.1.115 (UDP-N-acetylglucosamine 4,6-dehydratase (inverting))

The same reaction in each source database:
- SABIO-RK 14430: UDP-N-acetyl-D-glucosamine = H2O + UDP-2-acetamido-2,6-dideoxy-beta-L-arabino-hex-4-ulose
